A compound

[Properties]
Formula: C43H70O15
Exact mass: 826.4715
Mol weight: 827.01

[Classification]
Phytochemical compounds > Terpenoids > Triterpenoids (C30) > Protostanes
Glycosides > O-glycosides > Saponins > Triterpenoid

This compound is Astragaloside II.
KEGG compound C17798

[Cross-references]
CAS: 84676-89-1
PubChem: 163311821
KNApSAcK: C00035247
